MNXR203586: reaction in the MetaNetX namespace

Reaction: FADH2 (MNXM1105762) + 3-methyl-2-oxopentanoate (MNXM1363844) + 2 H(+) (MNXM1) = (2R)-hydroxy-3-methylpentanoate (MNXM1106963) + FAD (MNXM1364149)
Mass and charge balanced.
Compounds:
- FADH2 (MNXM1105762; chebi:58307), C27H33N9O15P2, charge -2, SMILES CC1=CC2=C(C=C1C)N(C[C@H](O)[C@H](O)[C@H](O)COP(=O)([O-])OP(=O)([O-])OC[C@H]1O[C@@H](N3C=NC4=C3N=CN=C4N)[C@H](O)[C@@H]1O)C1=C(N2)C(=O)NC(=O)N1
- 3-methyl-2-oxopentanoate (MNXM1363844; chebi:28654), C6H9O3, charge -1, SMILES CCC(C)C(=O)C(=O)[O-]
- H(+) (MNXM1; mnx:PROTON), H, charge 1, SMILES [H+]
- (2R)-hydroxy-3-methylpentanoate (MNXM1106963; chebi:232388), C6H11O3, charge -1, SMILES CCC(C)[C@@H](O)C(=O)[O-]
- FAD (MNXM1364149; chebi:57692), C27H33N9O15P2, charge 0, SMILES CC1=CC2=C(C=C1C)N(C[C@H](O)[C@H](O)[C@H](O)COP(=O)(O)OP(=O)(O)OC[C@H]1O[C@@H](N3C=NC4=C3N=CN=C4N)[C@H](O)[C@@H]1O)C1=NC(=O)NC(=O)C1=N2

The same reaction in each source database:
- Rhea 82503: (2R)-hydroxy-3-methylpentanoate + FAD + H(+) = 3-methyl-2-oxopentanoate + FADH2
